# MACROH2A1 (macroH2A.1 histone)

Organism: Homo sapiens
Source: PhosphoSitePlus regulatory sites

Modified sites with a known effect (1):
- K12 ubiquitylation: GGKKKSTkTSRSAKA | domain Histone | function: intracellular localization | process: DNA repair, induced | note: recruiting downstream DNA repair proteins to DNA breaks | PMID 32424115

Protein type: DNA-binding
UniProt: O75367-1
